RANK-RANKL-OPG pathway is an important pathway for osteoclast differentiation
Abnormal dental follicle cells: A crucial determinant in tooth eruption disorders (Review). Jiahao Chen, et al. Mol Med Rep. 2024 Sep;30(3). PMC11284857, F1

RANK-RANKL-OPG pathway is an important pathway for osteoclast differentiation. RANKL secreted by dental follicle cells can promote osteoclast differentiation when it acts on the RANK of osteoclast precursor cells. PTHrP affects tooth eruption by regulating osteoclast differentiation. When PTHrP is underexpressed, the formation and function of osteoclasts are abnormal, leading to insufficient alveolar bone absorption in the eruption pathway and abnormal tooth eruption. In addition, PTHrP can inhibit the expression of CD200, leading to the block of osteoclast differentiation. CSF-1, colony-stimulating factor 1; OPG, osteoprotegerin; PTHrP, parathyroid hormone-related protein; RANK, receptor activator of NF-κB; RANKL, RANK ligand

Candidate Homo sapiens genes, from OCR of the figure and alias matching: TNFRSF11A, TNFSF11, BTF3P11, TNFRSF11B, CD200, PTHLH, CSF1
